Gal-B2-C14
Type: peptide

Targets:
GAL1 receptor [GALR1] (agonist; pKi 8.6; human; PMID 19199479)
GAL2 receptor [GALR2] (agonist; pKi 7.7; human; PMID 19199479)